Reaction: CO2 + 3-methylbutanal = H(+) + 4-methyl-2-oxopentanoate
Mass and charge balanced.
Compounds:
- CO2 (MNXM13; chebi:16526), CO2, charge 0, SMILES O=C=O
- 3-methylbutanal (MNXM1711; chebi:16638), C5H10O, charge 0, SMILES CC(C)CC=O
- H(+) (MNXM1; mnx:PROTON), H, charge 1, SMILES [H+]
- 4-methyl-2-oxopentanoate (MNXM404; chebi:17865), C6H9O3, charge -1, SMILES CC(C)CC(=O)C(=O)[O-]

The same reaction in each source database:
- BiGG: CO2 CO2 + 3 Methylbutanal C5H10O = 4-Methyl-2-oxopentanoate + H+
- MetaCyc: 4-methyl-2-oxopentanoate + H+ => 3-methylbutanal + CO2
- Rhea: 4-methyl-2-oxopentanoate + H(+) = 3-methylbutanal + CO2
- ModelSEED: H+ + 4MOP = CO2 + 3-Methylbutanal

Names: 4 Methyl 2 oxopentanoate decarboxylase; RXN-7692.c; 4-Methyl-2-oxopentanoate decarboxylase; RXN-7692.m; pyruvate decarboxylase; branched-chain-2-oxoacid decarboxylase
EC numbers: 4.1.1.1 (pyruvate decarboxylase); 4.1.1.72 (branched-chain-2-oxoacid decarboxylase)
Source identifiers: BiGG 4MOPDC, MetaCyc RXN-7692, Rhea 54360, ModelSEED rxn13209, ModelSEED rxn28351
MetaNetX MNXR137950
